Apoptosis via ROS and ASK1 signaling
Dual function of peroxiredoxin I in lipopolysaccharide-induced osteoblast apoptosis via reactive oxygen species and the apoptosis signal-regulating kinase 1 signaling pathway. Hao Feng, et al. Cell Death Discov. 2018;4:47. PMC5919897, Fig. 7

.
